Reaction: Reduced glutathione + Bromobenzene-3,4-oxide <-> 3,4-Dihydro-3-hydroxy-4-S-glutathionyl bromobenzene (SABIO-RK)
Pathways: Metabolism of xenobiotics by cytochrome P450
KEGG Reaction: R07069